# SYP, synaptophysin (Homo sapiens)

Lipid-related gene in the LIPID MAPS Proteome Database (LMP006792). Gene ID 6855. UniProt P08247.

Synonyms: MRX96; MRXSYP
Alternate names: synaptophysin; major synaptic vesicle protein P38
Map Location: Xp11.23-p11.22
Summary: This gene encodes an integral membrane protein of small synaptic vesicles in brain and endocrine cells. The protein also binds cholesterol and is thought to direct targeting of vesicle-associated membrane protein 2 (synaptobrevin) to intracellular compartments. Mutations in this gene are associated with X-linked mental retardation (XLMR). [provided by RefSeq, Aug 2011]
Disease: Mental retardation, X-linked, SYP-related (MRXSYP) [MIM
Function: Possibly involved in structural functions as organizing other membrane components or in targeting the vesicles to the plasma membrane. Involved in the regulation of short-term and long-term synaptic plasticity (By similarity).
Ptm: Ubiquitinated; mediated by SIAH1 or SIAH2 and leading to its subsequent proteasomal degradation.
Similarity: Belongs to the synaptophysin/synaptobrevin family.
Similarity: Contains 1 MARVEL domain. {ECO
Subcellular Location: Cytoplasmic vesicle, secretory vesicle, synaptic vesicle membrane; Multi-pass membrane protein. Cell junction, synapse, synaptosome.
Subunit: Homohexamer or homotetramer. Interacts with SRCIN1.
Tissue Specificity: Characteristic of a type of small (30-80 nm) neurosecretory vesicles, including presynaptic vesicles, but also vesicles of various neuroendocrine cells of both neuronal and epithelial phenotype.
GO function: cholesterol binding (IDA); protein self-association (TAS); transporter activity (IEA)
GO process: cellular response to organic substance (IEA); endocytosis (ISS); regulation of long-term neuronal synaptic plasticity (ISS); regulation of neuronal synaptic plasticity (IBA); regulation of opioid receptor signaling pathway (ISS); regulation of short-term neuronal synaptic plasticity (ISS); synaptic vesicle maturation (NAS); synaptic vesicle membrane organization (NAS)
GO component: cell junction (IEA); excitatory synapse (IEA); integral component of synaptic vesicle membrane (NAS); neuron projection (ISS); neuron projection terminus (IEA); presynaptic active zone (IEA); presynaptic membrane (IEA); protein complex (IEA); synaptic vesicle (ISS)
Domains: Marvel domain; Synaptophysin; Synaptophysin/synaptoporin